MIR760 (Homo sapiens): relations recorded in Comparative Toxicogenomics Database
Gene-to-gene relations here were derived automatically, often by joining two papers through a shared chemical. They need not mean that one gene acts on the other.

MIR760 controls expression of HES1 [PMID 29968951].
MIR760 has its expression controlled by TP73 [PMID 21245298].
MIR760 is affected by Licochalcone B [PMID 33647349]; Silver [PMID 24974767]; birabresib [PMID 30076183]; chromium(6+) [PMID 35101437]; cisplatin [PMID 21274007]; doxorubicin [PMID 26842497, 29968951]; sirolimus; sodium fluoride [PMID 26339601].